9-hydroperoxytraumatin (cpd45936) in ModelSEED biochemistry

formula C12H19O5, charge -1, mass 243.279; SMILES O=C/C=C/C(CCCCCCCC(=O)[O-])OO; InChIKey KVBXTYVVYKUGIO-SOFGYWHQSA-M

Synonyms: (10E)-9-hydroperoxy-12-oxo-dodecenoate; (10E)-9-hydroperoxy-12-oxo-dodecenoic acid; (10E)-9-hydroperoxytraumatin

MetaCyc CPD-25934

Formed in:
- O2 + 12-Oxo-9(Z)-dodecenoic acid => 9-hydroperoxytraumatin (rxn57174)
Consumed in:
- 12-Oxo-9(Z)-dodecenoic acid + 9-hydroperoxytraumatin => 9-hydroxy traumatin + 9,10-epoxy-12-oxododecanoate (rxn59067)